# hsa-miR-3156-5p

Organism: Homo sapiens
Source: miRTarBase
Content: experimentally tested microRNA to target interactions; genes are those of the organism named

Repressed targets with strong evidence (2):
- TPT1-AS1 (TPT1 antisense RNA 1): Luciferase reporter assay, Western blotting, Immunoprecipitaion (IP), qRT-PCR; PMID 33999360
- CASP2 (caspase 2): Luciferase reporter assay, Western blotting, Immunoprecipitaion (IP), qRT-PCR; PMID 33999360

Weak evidence from HITS-CLIP, PMID 19536157 (4):
- SDAD1 (SDA1 domain containing 1)
- MAT1A (methionine adenosyltransferase 1A)
- CYYR1 (cysteine and tyrosine rich 1)
- HOXD9 (homeobox D9)

Weak evidence from HITS-CLIP, PMID 23313552 (5):
MAL2 KLHL30 ARL10 ARID5B CNNM3

Weak evidence from HITS-CLIP, PMID 23824327 (18):
- RABGAP1L (RAB GTPase activating protein 1 like)
- SPC24 (SPC24 component of NDC80 kinetochore complex)
- TBCA (tubulin folding cofactor A)
- SLC25A20 (solute carrier family 25 member 20)
- TG (thyroglobulin)
- PCLAF (PCNA clamp associated factor)
- SVEP1 (sushi, von Willebrand factor type A, EGF and pentraxin domain containing 1)
- SMOC2 (SPARC related modular calcium binding 2)
- FAM151B (family with sequence similarity 151 member B)
- FAM20B (FAM20B glycosaminoglycan xylosylkinase)
- VANGL2 (VANGL planar cell polarity protein 2)
- LILRA2 (leukocyte immunoglobulin like receptor A2)
- SNAP29 (synaptosome associated protein 29)
- CD86 (CD86 molecule)
- SLC26A7 (solute carrier family 26 member 7)
- PROM1 (prominin 1)
- U2SURP (U2 snRNP associated SURP domain containing)
- METTL14 (methyltransferase 14, N6-adenosine-methyltransferase non-catalytic subunit)

Weak evidence from PAR-CLIP, PMID 20371350 (4):
- E2F3 (E2F transcription factor 3)
- HNRNPA2B1 (heterogeneous nuclear ribonucleoprotein A2/B1)
- SRPK1 (SRSF protein kinase 1)
- SUV39H2 (SUV39H2 histone lysine methyltransferase)

Weak evidence from PAR-CLIP, PMID 21572407 (3):
- ATXN2L (ataxin 2 like)
- NBEAL1 (neurobeachin like 1)
- SAR1A (secretion associated Ras related GTPase 1A)

Weak evidence from PAR-CLIP, PMID 22012620 (7):
UGT3A1, KCNMB1, PCSK1, TRIM71, SLC5A8, TXNL1, ITGB3BP

Weak evidence from PAR-CLIP, PMID 22100165 (4):
FGF7 HNRNPA0 MYPN SLC44A1

Weak evidence from PAR-CLIP, PMID 22291592 (2):
TLK2, CANX

Weak evidence from PAR-CLIP, PMID 23446348 (4):
- ITPRIPL2 (ITPRIP like 2)
- KLHL15 (kelch like family member 15)
- ZNF354B (zinc finger protein 354B)
- RPS4X (ribosomal protein S4 X-linked)

Weak evidence from PAR-CLIP, PMID 23592263 (9):
- RBM12 (RNA binding motif protein 12)
- PPIF (peptidylprolyl isomerase F)
- CEP120 (centrosomal protein 120)
- SPNS1 (SPNS lysolipid transporter 1, lysophospholipid)
- TGFBR1 (transforming growth factor beta receptor 1)
- AFF4 (ALF transcription elongation factor 4)
- YOD1 (YOD1 deubiquitinase)
- ZIC5 (Zic family zinc finger 5)
- TMEM209 (transmembrane protein 209)

Weak evidence from PAR-CLIP, PMID 23708386 (1):
SLC37A2

Weak evidence from PAR-CLIP, PMID 26701625 (1):
- ENPP1 (ectonucleotide pyrophosphatase/phosphodiesterase 1)

Weak evidence from PAR-CLIP, PMID 27292025 (2):
- IGSF9 (immunoglobulin superfamily member 9)
- SMC4 (structural maintenance of chromosomes 4)
